Possible Homo sapiens genes, matched automatically to the figure's text: GAB1, GRB2, SOCS3, JAK1, STAT3, PIAS3, JAK2

Caption: (A) Schematic representation of the stepwise binding process for the IL-6 family members, with IL-6 as an example. The site 1 interaction involves cytokine binding to the respective receptor, with the site 2 interaction generally between the cytokine and the common gp130 receptor chain, finally site 3 interactions involve formation of the final active signalling complex, in this case, formation of the IL-6/IL-6R/gp130 hexameric complex. (B) General outline of the IL-6 family cytokine signalling pathway. Formation of an active hexameric complex leads to activation of JAKs with subsequent activation of the STAT3, MAPK, and PI3K pathways (left). This results in up-regulation of the negative regulator SOCS3, as well as a range of inflammatory and pro-tumorigenic molecules. The pathway is inhibited by SOCS3, PIAS3, and PTPs via dephosphorylation, ubiquitin-mediated proteasomal degradation, and SUMOylation (right).
Paper: Emerging roles for the IL-6 family of cytokines in pancreatic cancer. Gemma van Duijneveldt, et al. Clin Sci (Lond). 2020 Aug;134(16):2091-2115. PMC7434989, F2
Pathway figure: Emerging roles for the IL-6 family of cytokines in pancreatic cancer
